[histone H3]-lysine(9) N-dimethyltransferase
Rhea reaction RHEA:64444

Enzyme classification: EC 2.1.1.368, [histone H3]-lysine(9) N-dimethyltransferase
Equation: L-lysyl(9)-[histone H3] + 2 S-adenosyl-L-methionine = N(6),N(6)-dimethyl-L-lysyl(9)-[histone H3] + 2 S-adenosyl-L-homocysteine + 2 H(+)
Left side:
- L-lysyl(9)-[histone H3]: GENERIC:15546; reactive part L-lysine residue (CHEBI:29969, position 9)
- 2 x S-adenosyl-L-methionine [S-adenosyl-L-methionine zwitterion]: CHEBI:59789; formula C15H23N6O5S, charge 1; SMILES C[S+](CC[C@H]([NH3+])C(=O)[O-])C[C@H]1O[C@@H](n2cnc3c(N)ncnc32)[C@H](O)[C@@H]1O
Right side:
- N(6),N(6)-dimethyl-L-lysyl(9)-[histone H3]: GENERIC:15541; reactive part N(6),N(6)-dimethyl-L-lysine residue (CHEBI:61976, position 9)
- 2 x S-adenosyl-L-homocysteine [S-adenosyl-L-homocysteine zwitterion]: CHEBI:57856; formula C14H20N6O5S, charge 0; SMILES Nc1ncnc2c1ncn2[C@@H]1O[C@H](CSCC[C@H]([NH3+])C(=O)[O-])[C@@H](O)[C@H]1O
- 2 x H(+) [hydron]: CHEBI:15378; formula H, charge 1; SMILES [H+]
Reaction SMILES (left to right): *N[C@@H](CCCC[NH3+])C(*)=O.C[S+](CC[C@H]([NH3+])C(=O)[O-])C[C@H]1O[C@@H](N2C=NC3=C2N=CN=C3N)[C@H](O)[C@@H]1O.C[S+](CC[C@H]([NH3+])C(=O)[O-])C[C@H]1O[C@@H](N2C=NC3=C2N=CN=C3N)[C@H](O)[C@@H]1O>>*N[C@@H](CCCC[NH+](C)C)C(*)=O.NC1=NC=NC2=C1N=CN2[C@@H]1O[C@H](CSCC[C@H]([NH3+])C(=O)[O-])[C@@H](O)[C@H]1O.NC1=NC=NC2=C1N=CN2[C@@H]1O[C@H](CSCC[C@H]([NH3+])C(=O)[O-])[C@@H](O)[C@H]1O.[H+].[H+]
Status: approved, chemically balanced.
Gene Ontology function: GO:0140942 histone H3K9 dimethyltransferase activity
Cross-references: MetaCyc RXN-21594
Comment: Multi-step reaction: RHEA:60280 + RHEA:60284

Enzymes curated in Swiss-Prot (7 proteins, 6 organisms):
- Homo sapiens (Human): SETDB1, Histone-lysine N-methyltransferase SETDB1 (Q15047; physiological direction left-to-right; experimental; PMID:26405197)
- Arabidopsis thaliana (Mouse-ear cress): SUVH1, Histone-lysine N-methyltransferase, H3 lysine-9 specific SUVH1 (Q9FF80; curator inference; PMID:15775980)
- Danio rerio (Zebrafish) (Brachydanio rerio): setdb1b, Histone-lysine N-methyltransferase SETDB1-B (Q08BR4; physiological direction left-to-right; by similarity); setdb1a, Histone-lysine N-methyltransferase SETDB1-A (Q1L8U8; physiological direction left-to-right; by similarity)
- Mus musculus (Mouse): Setdb1, Histone-lysine N-methyltransferase SETDB1 (O88974; physiological direction left-to-right; by similarity)
- Nicotiana tabacum (Common tobacco): SUVH1, Histone-lysine N-methyltransferase, H3 lysine-9 specific SUVH1 (Q93YF5; curator inference; PMID:15546353, PMID:15574848)
- Xenopus laevis (African clawed frog): setdb1, Histone-lysine N-methyltransferase SETDB1 (Q6INA9; physiological direction left-to-right; by similarity)

Literature: PMID:15546353, PMID:15574848, PMID:15775980
